Level of organisation: Individual
Component: process abnormal chromosome number (MP:0004023), action increased
Upstream events: Altered, Chromosome number
Taxa (evidence): mouse (high), Homo sapiens (high)
Life stages: Adult, reproductively mature (high)
Sex: Female (high)

Name: Increase, Aneuploid offspring
Key event 728, AOP-Wiki

Part of:
- Chemical binding to tubulin in oocytes leading to aneuploid offspring (AOP 106, as adverse outcome)

How it works:
An aneuploid offspring is an organism born with an incorrect number of chromosomes (which is present in all of its cells) [reviewed in Marchetti et al., 2016]. In most cases, the aneuploid condition will result in the death of the conceptus at different stages of embryo-fetal development depending on the chromosome involved in the aneuploidy. In humans, most
aneuploid embryos survive until the blastocyst stage and are lost around the time of implantation [Fragouli et al., 2013]; however, a decline in the rate of aneuploidy is already observed between early cleavage stage and the blastocyst stage [Fragouli et al., 2014]. When aneuploid fetuses survive to birth, they will originate offspring affected by aneuploid syndromes, characterized by variable symptoms depending on the specific chromosome involved.
The health consequences of a trisomic condition are well established in both humans and mice. Each of the 19 autosomal trisomies of the mouse has been produced and the survival and phenotype of each trisomy characterized [Epstein, 1988]. Growth retardation is almost invariably present and congenital malformations are frequently detected. Trisomic fetuses generally survive until at least mid-gestation. However, with the exception of trisomy 19 and to a lesser extent trisomy 16 and 18, all die prior to parturition. The precise cause of death of the trisomic embryos is not known. In some instances, it appears to be related to extremely poor embryonic growth and development. Aneuploid mouse zygotes are karyotypically unstable during preimplantation development leading to a state of chaotic mosaic aneuploidy within the blastocyst [Lightfoot et al., 2006]. In contrast to the survival of trisomic embryos and fetuses until at least mid-gestation, mouse autosomal monosomies are lethal in the pre- or peri-implantation period, with only rare survivors until day 6 of gestation [Magnuson et al., 1985]. Due to dosage compensation mechanisms, aneuploidies of the sex chromosomes in the mouse are viable [Russell, 1976].
Survival data of aneuploidies in humans generally match those in mice: aneuploidies of the sex chromosomes are viable, all autosomal monosomies and most trisomies die before birth, with the exception of trisomy 13, 18 and 21 that, in some cases, survive until shortly after birth or much longer (as in the case of Down syndrome). Even in the case of trisomy 21, the most viable of the human trisomies, an estimated 80% or more fetuses die in utero [Hecht and Hecht, 1987]. Aneuploid conditions compatible with life present a range of adverse health effects from infertility (e.g., Klinefelter syndrome due to XXY karyotype) to severe mental and physical impairment and reduced life span (e.g., Edwards Syndrome due to trisomy 18).

How it is measured or detected:
Diagnostic laboratories around the world use both phenotypic and molecular approaches to determine whether an individual is aneuploid. Most commonly, tests during pregnancy are used to determine whether a pregnancy is aneuploid [Rink and Norton, 2016]. These include screening tests such as ultrasound examinations [Benacerraf, 2005; Rao and Plat, 2016]; or diagnostic tests during the first or second trimesters, such as chorionic villus sampling [Hogge et al., 1985; Jenkins and Wapner, 1999], amniocentesis [Crandall and Lebher, 1976; Dacu and Wilroy, 1985], and serum markers [Canick et al., 2006]. These are well-established methods that have been used for decades. Recent developments in genomics approaches allow now the diagnosis of an aneuploid pregnancy by detecting fetal cell-free DNA in the blood of the mother [Bianchi et al., 2014; Gil et al., 2017; Sehnert et al., 2011; Valderramos et al., 2016]. When the diagnosis is done after birth, it may be based on the results of a physical exam. For example, children with Down syndrome have distinct facial features that include a flat face, slanting eyes and a small mouth [Fink et al., 1975; Farkas et al., 2002]. A karyotypical analysis of peripheral blood lymphocytes to confirm the presence of the extra chromosome is also conducted.

Taxonomic applicability:
Aneuploid offspring have been measured in mouse and humans, but can occur in any sexually reproducing species.

References:
Benacerraf BR. 2005. The role of second trimester genetic sonogram in screening for fetal Down Syndrome. Semin Perinatol, 29:386-394.
Bianchi DW, Parker RL, Wentworth J, Madankumar R, Saffer C, Das AF, Craig JA, Chudova DI, Devers PL, Jones KW, Oliver K, Rava RP, Sehnert AJ, CARE Study Group. 2014. DNA sequencing versus standard prenatal diagnosis. N Engl J Med 370:799-808.
Canick JA, Lambert-Messerlian GM, Palomaki GE, Neveus LM, Malone FD, Ball RH, Nyberg DA, Comstock CH, Bukowski R, Saade GR, Berkowits RL, Dar P, Dugoff L, Craigo, SD, Timor-Trisch IE, Carr, SR, Wolfe HM, D’Alton ME. 2006. First and Second Trimester Evaluation of Risk (FASTER) Trial Research Consortium. Comparison of serum markers in first-trimester down syndrome screening. Obstet Gynecol 108:1192-1199.
Crandall BF, Lebherz TB. 1976. Prenatal genetic diagnosis in 350 amniocenteses. Obstet Gynecol, 48:158-162.
Dacus JV, Wilroy RS, Summitt RL, Garbaciak JA, Abdella TN, Spinnato JA, Luthardt FW, Flinn GS, Lewis BA. 1985. Genetic amniocentesis: a twelve years’s experience. Am J Med Genet, 20:443-452.
Eastmond DA, Hartwig A, Anderson D, Anwar WA, Cimino MC, Dobrev I, Douglas GR, Nohmi T, Phillips DH, Vickers. 2009. Mutagenicity testing for chemical risk assessment: update of the WHO/IPCS Harmonized Scheme. Mutagenesis, 24:341-349.
Epstein CJ. 1988. Mouse model systems for the study of aneuploidy. In: Vig BK, Sandberg AA, editors. Aneuploidy, Part B: Induction and Test Systems: Alan R. Liss, Inc. p 9-49.
Farkas LG, Katic MJ, Forrest CR. 2002. Age-related changes in anthropometric measurements in the craniofacial regions and in height in Down’s syndrome. J Craniofac Surg 13:614-622.
Fink GB, Madaus WK, Walker GF. 1975. A quantitative study of the face in Down’s syndrome. Am J Orthod, 67:540-553.
Fragouli E, Alfarawati S, Spath K, Jaroudi S, Saras J, Enciso M, Wells D. 2013. The origin and impact of embryonic aneuploidy. Hum Genet 132:1001–1013.
Fragouli E, Alfarawati S, Spath K, Wells D. 2014. Morphological and cytogenetic assessment of cleavage and blastocyst stage embryos. Mol Hum Reprod 20:117–126.
Gil MM, Accurti V, Santacruz B, Plana MN, Nicolaides KH. 2017. Analysis of cell-free DNA in maternal blood in screening for aneuploidies: updated meta-analysis. Ultrasound Obstet Gynecol. Epub: April 11, 2017. doi: 10.1002/uog.17484.
Hecht F, Hecht BK. 1987. Aneuploidy in humans: dimesions, demography, and dangers of abnormal numbers of chromosomes. In: Vig BK, Sandberg AA, editors. Aneuploidy, Part A: Incidence and Etiology: Alan R. Liss, Inc. p 9-49.
Hogge WA, Schonberg SA, Golbus MS. 1985. Prenatal diagnosis by chorionic villus sampling: lessons of the first 600 cases. Prenat Diagn 5:393-400.
Jenkins TM, Wapner RJ. 1999. First trimester prenatal diagnosis: chorionic villus sampling. Semin Perinatol 23:403-413.
Lightfoot DA, Kouznetsova A, Mahdy E, Wilbertz J, Hoog C. 2006. The fate of mosaic aneuploid embryos during mouse development. Dev Biol 289:384-394.
Magnuson T, Debrot S, Dimpfl J, Zweig A, Zamora T, Epstein CJ. 1985. The early lethality of autosomal monosomy in the mouse. J Exp Zool 236:353-360.
Marchetti F, Massarotti A, Yauk CL, Pacchierotti F, Russo A. 2016. The adverse outcome pathway (AOP) for chemical binding to tubulin in oocytes leading to aneuploid offspring. Environ Mol Mutagen 57:87-113.
Rao R, Platt LD. 2016. Ultrasound screening: status of markers and efficacy of screening for structural abnormalities. Seminal Perinatol 40:67-78.
Rink BD, Norton ME. 2016. Screening for fetal aneuploidy. Semin Perinatol 40:35-43.
Russell LB. 1976. Numerical sex-chromosome anomalies in mammals: Their spontaneous occurrence and use in mutagenesis studies. In: Hollaender A, editor. Chemical Mutagens Principles and Methods for their Detection, vol 4. New York: Plenum Press. p 55-91.
Sehnert AJ, Rhees B, Comstock D, de Feo E, Heilek G, Burke J, Rava RP. 2011. Optimal detection of fetal chromosomal abnormalities by massively parallel DNA sequencing of cell-free DNA from maternal blood. Clin Chem 57:1042-1049.
Valderramos SG, Rao RR, Scibetta EW, Silverman NS, Han CS, Platt LD. 2016. Cell-free DNA screening in clinical practice: abnormal autosomal aneuploidy and microdeletion results. Am J Obstet Gynecol 215:626.e1-626.e10.
Yauk CL, Aardema MJ, Benthem Jv, Bishop JB, Dearfield KL, DeMarini DM, Dubrova YE, Honma M, Lupski JR, Marchetti F, Meistrich ML, Pacchierotti F, Stewart J, Waters MD, Douglas GR. 2015a. Approaches for identifying germ cell mutagens: Report of the 2013 IWGT workshop on germ cell assays. Mutat Res Genet Toxicol Environ Mutagen. 783:36-54.
Yauk CL, Lambert IB, Meek ME, Douglas GR. Marchetti F. 2015b. Development of the adverse outcome pathway “alkylation of DNA in male premeiotic germ cells leading to heritable mutations” using the OECD’s users’ handbook supplement. Environ Mol Mutagen 56:724-750.
Yauk C, Lamber I, Marchetti F, Douglas G. 2016. Adverse Outcome Pathway on alkylation of DNA in male pre-meiotic germ cells leading to heritable mutations. OECD Series on Adverse Outcome Pathways, No. 3, OECD publishing. http://dx.doi.org/10.1787/5jlsvvxn1zjc-en.